# FruR regulon

Organism: Streptococcus equi subsp. zooepidemicus MGCS10565
Source: RegPrecise 3
Regulator type: Transcription factor
Regulation mode: repressor
Size: 3 genes in 1 operons
Method: comparative genomics reconstruction; positions are relative to the first gene's start codon

Regulated operons:
- fruR-fruB-fruA. Sites: TGAATGTTTTTGAAAGATAG at -117 (score 4.9); TGAAAGATAGTGCTTGACTT at -107 (score 5.8). Genes: fruR (Sez_1106): Fructose utilization transcriptional regulator FruR, DeoR family; fruB (Sez_1105): 1-phosphofructokinase (EC 2.7.1.56); fruA (Sez_1104): Fructose-specific PTS, EIIABC component (EC 2.7.1.69).

Biological process: Fructose utilization
Effector: Fructose-6-phosphate
Regulator family: DeoR
Regulator locus tag: Sez_1106
Regulog: FruR - Streptococcaceae
